Target: GORASP2
Organism: Homo sapiens
Identifier: Q9H8Y8
Protein name: Golgi reassembly-stacking protein 2

Regulation collected from pathway and interaction resources:
MAPK1 (Mitogen-activated protein kinase 1) activates GORASP2 [HPRD, HPRD-phos, InnateDB, PhosphoPoint, PhosphoSite, SIGNOR, SPIKE, Wang, iPTMnet, phosphoELM; PMID 11408587, 17287340, 18767875, 19413330, 19651622, 20068231, 17081983, 16713569]
MAPK3 (Mitogen-activated protein kinase 3) acts on GORASP2 [HPRD, PhosphoSite, iPTMnet, phosphoELM; PMID 11408587]
Signalling regulators without a cited paper, each acts on GORASP2: CDK2 [HPRD, PhosphoSite, iPTMnet, phosphoELM]
Phosphorylation at Thr222 by MAPK1 [HPRD, PhosphoSite, phosphoELM]; MAPK3 [HPRD, PhosphoSite, phosphoELM]
Phosphorylation at Thr225 by MAPK1 [HPRD, KEA, PhosphoSite, SIGNOR, phosphoELM; PMID 11408587, 17287340, 18767875, 19413330, 19651622, 20068231, 17081983]; MAPK3 [HPRD, PhosphoSite, phosphoELM]; CDK2 [HPRD, PhosphoSite, phosphoELM]
Binding partners, no direction known: ACY3 [HuRI, IntAct; PMID 21516116, 25416956, 29892012, 31515488, 32296183]; BLZF1 [HINT, HPRD, IntAct, Lit-BM-17; PMID 11739401, 33961781, 35271311, 21988832, 11739402]; C1orf94 [HuRI, IntAct; PMID 25416956, 29892012, 32296183]; CBLB [HPRD, HuRI, IntAct, SPIKE; PMID 16189514, 25416956, 31515488, 32296183, 16713569]; CDC23 [HuRI, IntAct; PMID 25416956, 32296183]; CRYAA [HuRI, IntAct; PMID 25416956, 29892012, 31515488, 32296183]; DCTD [HuRI, IntAct; PMID 25416956, 29892012, 32296183]; DMC1 [HuRI, IntAct; PMID 25416956, 31515488, 32296183]; DPYSL2 [HuRI, IntAct; PMID 25416956, 29892012, 31515488, 32296183]; DUSP21 [HuRI, IntAct; PMID 25416956, 31515488, 32296183]; EIF2B1 [HuRI, IntAct; PMID 25416956, 29892012, 31515488, 32296183]; GABPB2 [HuRI, IntAct; PMID 25416956, 32296183]; GNG7 [HuRI, IntAct; PMID 32296183]; GOLGA2 [HINT, HPRD, IntAct, Lit-BM-17, SPIKE; PMID 10487747, 11739401, 11739402, 33961781, 35271311, 21900206, 25416956, 29892012, 16713569]; KCTD5 [HPRD, SPIKE; PMID 16501559, 16713569]; KCTD9 [HuRI, IntAct; PMID 25416956, 29892012, 32296183]; MAP1LC3B [HuRI, IntAct; PMID 25416956, 32296183]; MID2 [HuRI, IntAct; PMID 25416956, 32296183]; MIF [HPRD, SPIKE; PMID 16189514, 16713569]; NME1 [HPRD, SPIKE; PMID 16189514, 16713569]; NQO2 [HPRD, HuRI, IntAct, SPIKE; PMID 16189514, 31515488, 32296183, 16713569]; NUP62 [HPRD, SPIKE; PMID 16189514, 16713569]; ODC1 [HuRI, IntAct; PMID 25416956, 29892012, 32296183]; PCBD1 [HPRD, HuRI, IntAct, SPIKE; PMID 16189514, 29892012, 31515488, 32296183, 16713569]; PNMA5 [HuRI, IntAct; PMID 25416956, 29892012, 32296183]; PRPS1 [HPRD, HuRI, IntAct, SPIKE; PMID 16189514, 29892012, 31515488, 32296183, 16713569]; PSMD6 [HuRI, SPIKE; PMID 16713569]; RAB1A [HPRD, SPIKE; PMID 11739401, 16713569]; RAB2A [HINT, HPRD, SPIKE; PMID 11739401, 35271311, 16713569]; RAD54B [HPRD, SPIKE; PMID 16189514, 16713569]
Binding partners, no direction known: RPIA [HuRI, IntAct; PMID 21516116, 25416956, 29892012, 32296183]; SCAND1 [HuRI, IntAct; PMID 25416956, 32296183]; TAGLN [HuRI, IntAct; PMID 32296183]; TGFA [HPRD, Lit-BM-17; PMID 11101516, 11739402]; TLE5 [HuRI, InnateDB, IntAct; PMID 25416956, 29892012]; TMED2 [HINT, HPRD, Lit-BM-17; PMID 11739402, 33961781, 35271311]; TRAF1 [HuRI, IntAct; PMID 25416956, 29892012, 32296183]; TRAF2 [HPRD, HuRI, IntAct, SPIKE; PMID 16189514, 25416956, 29892012, 32296183, 16713569]; TRIM38 [HuRI, IntAct; PMID 25416956, 32296183]; TSC22D4 [HPRD, SPIKE; PMID 16189514, 16713569]; TXLNA [HuRI, IntAct; PMID 25416956, 29892012, 32296183]

Intercellular roles and location: intracellular